Optic nerve hypoplasia
KEGG disease H02203
Category: Congenital malformation

Optic nerve hypoplasia (ONH) is a congenital anomaly of the optic disc that might result in moderate to severe vision loss in children. ONH may occur as an isolated defect or in association with other ocular abnormalities, cranial abnormalities, or facial anomalies. Most of cases are sporadic, but autosomal dominant ONH have been identified. It is caused by mutations in PAX6 gene that encodes the transcription factor.

Genes:
PAX6 (paired box 6)

Parent group:
Ocular coloboma

Classification:
Human diseases in ICD-11 classification > 20 Developmental anomalies > Structural developmental anomalies primarily affecting one body system > Structural developmental anomalies of the eye, eyelid or lacrimal apparatus > LA13  Structural developmental anomalies of the posterior segment of eye

Cross-references:
ICD-11: LA13.70
MeSH: C537130
OMIM: 165550

References:
Azuma N et al. Mutations of the PAX6 gene detected in patients with a variety of optic-nerve malformations. Am J Hum Genet 72:1565-70 (2003) doi:10.1086/375555
Kaur S et al. Optic nerve hypoplasia. Oman J Ophthalmol 6:77-82 (2013) doi:10.4103/0974-620X.116622
